Pathway: L-valine biosynthesis
Organism: Listeria monocytogenes serotype 4b (strain CLIP80459)

Class: Amino-acid biosynthesis

Sub-pathway: L-valine from pyruvate
Step 2 of 4: Ketol-acid reductoisomerase (NADP(+)), gene ilvC (Lm4b_01998), UniProt C1KWT0, EC 1.1.1.86
  (2R)-2,3-dihydroxy-3-methylbutanoate + NADP(+) = (2S)-2-acetolactate + NADPH + H(+) [RHEA:22068]
  (2R,3R)-2,3-dihydroxy-3-methylpentanoate + NADP(+) = (S)-2-ethyl-2-hydroxy-3-oxobutanoate + NADPH + H(+) [RHEA:13493]
  Cofactors: Mg(2+)
  Function: Involved in the biosynthesis of branched-chain amino acids (BCAA). Catalyzes an alkyl-migration followed by a ketol-acid reduction of (S)-2-acetolactate (S2AL) to yield (R)-2,3-dihydroxy-isovalerate. In the isomerase reaction, S2AL is rearranged via a Mg-dependent methyl migration to produce 3-hydroxy-3-methyl-2-ketobutyrate (HMKB). In the reductase reaction, this 2-ketoacid undergoes a metal-dependent reduction by NADPH to yield (R)-2,3-dihydroxy-isovalerate.
  Evidence for the pathway: by sequence model
Step 3 of 4: Dihydroxy-acid dehydratase, gene ilvD (Lm4b_01995), UniProt C1KWS7, EC 4.2.1.9
  (2R)-2,3-dihydroxy-3-methylbutanoate => 3-methyl-2-oxobutanoate + H2O [RHEA:24809]
  (2R,3R)-2,3-dihydroxy-3-methylpentanoate => (S)-3-methyl-2-oxopentanoate + H2O [RHEA:27694]
  Cofactors: [2Fe-2S] cluster, Mg(2+)
  Function: Functions in the biosynthesis of branched-chain amino acids. Catalyzes the dehydration of (2R,3R)-2,3-dihydroxy-3-methylpentanoate (2,3-dihydroxy-3-methylvalerate) into 2-oxo-3-methylpentanoate (2-oxo-3-methylvalerate) and of (2R)-2,3-dihydroxy-3-methylbutanoate (2,3-dihydroxyisovalerate) into 2-oxo-3-methylbutanoate (2-oxoisovalerate), the penultimate precursor to L-isoleucine and L-valine, respectively.
  Evidence for the pathway: by sequence model
